Caption: Metabolites commonly found in RA samples involved in the disease pathogenesis. Abbreviations: PPP: pentose phosphate pathway; TCA: tricarboxylic acid cycle; PP: pirimidine and purine; AAs: aminoacids; ROS: reactive species of oxygen; NO: nitric oxide; FAO: fatty acid oxidation; FAS: fatty acid synthesis; NEFA: nonesterified Fatty Acids; EPA: eicosapentaenoic acid; DHA: docosahexaenoic acid.
Paper: A Review of Metabolomic Profiling in Rheumatoid Arthritis: Bringing New Insights in Disease Pathogenesis, Treatment and Comorbidities. Bárbara Jonson Bartikoski, et al. Metabolites. 2022 May;12(5):394. PMC9146149, F2
Pathway figure: Review of Metabolomic Profiling in Rheumatoid Arthritis: Bringing New Insights in Disease Pathogenesis, Treatment and Comorbidities
